1-Radyl-2-acetyl-sn-glycero-3-phospholipid (cpd12680) in ModelSEED biochemistry

formula C5H8O7PR2, charge -1, mass 213.0; SMILES *OC[C@H](COP(=O)([O-])O*)OC(C)=O

Synonyms: 1-Alkyl-2-acetyl-sn-glycero-3-phospholipid; 1-Organyl-2-acetyl-sn-glycero-3-phospholipid; 1-alkyl-2-acetyl-sn-glycero-3-phospholipid; 1-organyl-2-acetyl-sn-glycero-3-phospholipid

KEGG C05218; MetaCyc 1-RADYL-2-ACETYL-SN-GLYCERO-3-PHOSPHOLIP

Formed in:
- 2-Acetyl-1-alkyl-sn-glycero-3-phosphocholine + 1-Radyl-2-acyl-sn-glycero-3-phospholipid <=> 1-Alkyl-sn-glycero-3-phosphocholine + 1-Radyl-2-acetyl-sn-glycero-3-phospholipid (rxn06773, EC 2.3.1.149)
- 1-RADYL-2-ACYL-SN-GLYCERO-3-PHOSPHOLIPID + Alkyl-acetyl-glycero-phosphocholines <=> 1-Radyl-2-acetyl-sn-glycero-3-phospholipid + 1-Alkyl-sn-glycero-3-phosphocholines (rxn17460, EC 2.3.1.149)